Reaction: CO2 (MNXM13) + Aldehydes (MNXM491164) = 2-Oxo-carboxylates (MNXM481104)
Not balanced or not checked.

The same reaction in each source database:
- ModelSEED: H+ + 2-Oxo-carboxylates = CO2 + Aldehydes

Names: 2-oxo-acid carboxy-lyase (aldehyde-forming); 2-oxo-acid carboxy-lyase; PYRUVATE-DECARBOXYLASE-RXN.c; alpha-carboxylase; alpha-ketoacid carboxylase; pyruvate decarboxylase; pyruvic decarboxylase; PYRUVATE-DECARBOXYLASE-RXN.n
EC numbers: 4.1.1.1 (pyruvate decarboxylase)
Source identifiers: ModelSEED rxn20652, ModelSEED rxn20653
MetaNetX MNXR175678
